Category: PHD finger proteins
Organism: Homo sapiens
Source: HGNC, mainclass

Members (95):
- AIRE, ASH1L, ASH2L, BAZ1A, BAZ1B, BAZ2A, BAZ2B, BPTF, BRD1, BRPF1, BRPF3, CHD3, CHD4, CHD5, CXXC1, DIDO1, DPF1, DPF2, DPF3, FANCL, FBXL19, G2E3, ING1, ING2, ING3, ING4, ING5, INTS12, JADE1, JADE2, JADE3, KAT6A, KAT6B, KDM2A, KDM2B, KDM4A, KDM4B, KDM4C, KDM5A, KDM5B, KDM5C, KDM5D, KDM7A, KMT2A, KMT2B, KMT2C, KMT2D, KMT2E, MLLT10, MLLT6
- MTF2, NFX1, NSD1, NSD2, NSD3, PHF1, PHF10, PHF11, PHF12, PHF13, PHF14, PHF19, PHF2, PHF20, PHF20L1, PHF21A, PHF21B, PHF23, PHF24, PHF3, PHF5A, PHF6, PHF7, PHF8, PHRF1, PYGO1, PYGO2, RAI1, RSF1, SHPRH, SP100, SP110, SP140, SP140L, TAF3, TCF19, TCF20, TRIM24, TRIM28, TRIM33, TRIM66, UHRF1, UHRF2, ZMYND11, ZMYND8